Pathway analysis of proteins detected at elevated concentrations during time course analysis in lung following intratracheal instillation of 20 μg carbon nanoparticles (CNP)
Impaired resolution of inflammatory response in the lungs of JF1/Msf mice following carbon nanoparticle instillation. Koustav Ganguly, et al. Respir Res. 2011;12(1):94-94. PMC3145576, F5

Pathway analysis of proteins detected at elevated concentrations during time course analysis in lung following intratracheal instillation of 20 μg carbon nanoparticles (CNP). At day 7 when PMN levels were 5 times higher compared to baseline and a sudden influx of lymphocytes and macrophages was detected, Interleukin-1beta (IL1B), Tumor necrosis factor-alpha (TNF), Factor VII (F7), Interleukin-4 (IL4), Macrophage-derived chemokine (MDC/CCL22) and von Willebrand Factor (vWF) remained at significantly elevated concentrations compared to their baseline levels. The predicted molecular network indicates the role of these markers in airway inflammation, recruitment of lymphocytes and activation of macrophages. Shown are the extracellular space, part of the cell membrane and published interactions are indicated by arrows (line thickness represents the number of references).

Candidate Homo sapiens genes, from OCR of the figure and alias matching: CCL22, IL4, TNF, IL1B, VWF, F7
Candidate Mus musculus genes, from OCR of the figure and alias matching: Ccl22, Il4, Tnf, Il1b, Vwf, F7
